Pathway figure: Putative model integrating lipid peroxidation, phospholipids turnover, AA signaling, and SZ symptomatology
Paper: Antioxidants, Redox Signaling, and Pathophysiology in Schizophrenia: An Integrative View. Jeffrey K. Yao, et al. Antioxid Redox Signal. 2011 Oct 1;15(7):2011-2035. PMC3159108, F9
Text mining of the figure suggests these Homo sapiens genes: COX5A, HSPG2, PLCE1, PLCZ1, PLCB1, PLCB2, PLCB3, PLCB4, PLCD1, PLCD3, PLCD4, PLCG1, PLCG2, GNAO1, GNAI1, GNAI2, GNAI3, GNAT1, GNAT2, GNAT3, GNAZ, GNAS, GNAL, GNAQ, GNA11, GNA14, GNA15, GNA12, GNA13, AOPEP, APOD, LOX, GAP43, COX8A, CPOX, COX5B, COX6C, COX7C, COX4I1, COX4I2, COX6A1, COX6A2, COX6B1, COX6B2, COX7A1, COX7A2, COX7B, COX7B2, COX8C, PRRT2, PRKCA, PRKCB, PRKCD, PRKCE, PRKCG, PRKCH, PRKCI, PRKCQ, PRKCZ, PRKD3, CNR1, PTGDS, HPGDS

Caption: A putative model integrating lipid peroxidation, phospholipids turnover, AA signaling, and SZ symptomatology. As shown, several possible mechanisms can lead to increased phospholipid breakdown and AA release, including decreased AA incorporation and increased phospholipase activities (PLA2 and PLC), possibly resulting from increased oxidative stress and cytokine release. The resulting changes in AA level could then affect more downstream processes, including neurodevelopment via growth-associated protein (GAP)-43, neurotransmitter homeostasis, phosphatidylinositol signaling, and neuromodulatory actions of endocannabinoids. It is proposed that the specific behavioral symptomatology of SZ is related mostly to the effect of AA changes on the neurochemistry of deaminase, glutamate release, and circulating levels of the endocannabinoids anandamide and 2-arachidonoylglycerol (2-AG). In addition, alterations in AA may also affect the inflammatory response, which can then affect PLA2 release via cytokines, further exacerbating phospholipid turnover and AA release. Hence, in the current conceptualization, AA is at a nexus point in the cascade leading to the syndrome of SZ, and represents a common biochemical pathway leading to the highly heterogeneous symptomatology of psychosis. Reprinted with permission from Skosnik and Yao (). (To see this illustration in color the reader is referred to the web version of this article at www.liebertonline.com/ars).
